YNCG0011W (SGD:S000006596)
Organism: Saccharomyces cerevisiae S288C
Type: Gene Ontology causal activity model

Annotated activities:
- YNCG0011W acts in translational elongation [PMID 9023104]
- YNCG0011W acts in regulation of translation in response to stress [PMID 27609601]
- YNCG0011W has ribosome binding [PMID 27609601]
- YNCG0011W has translation repressor activity [PMID 27609601]
- YNCG0011W has triplet codon-amino acid adaptor activity [PMID 9023104]
Other statements:
- YNCG0011W (located in cytosol) [PMID 9023104]